EC 3.1.3.20: phosphoglycerate phosphatase (BRENDA)
Reaction: D-Glycerate 2-phosphate + H2O = D-glycerate + phosphate
Class: Hydrolases > Acting on ester bonds > Phosphoric-monoester hydrolases
Synonyms: D-2-phosphoglycerate phosphatase, glycerophosphate phosphatase, phosphatase, phosphoglycerate
BRENDA pathways: serine metabolism
KEGG pathways: Biosynthesis of secondary metabolites; Glycine, serine and threonine metabolism; Methane metabolism; Microbial metabolism in diverse environments; Starch and sucrose metabolism
MetaCyc pathways: L-serine biosynthesis I; L-serine biosynthesis II; gluconeogenesis III

James, L.; Schwartzbach, S.D. Differential regulation of phosphoglycolate and phosphoglycerate phosphatases in Euglena (1982), Plant Sci. Lett., 27, 223-232.
Organisms: Euglena gracilis
Protein: exposure to light + ethanol
Substrates and products: D-glycerate 2-phosphate + H2O => D-glycerate + phosphate
Specific activity: 0.02-0.06 µmol/min/mg

Kestler, D.P.; Mayne, B.C.; Ray, T.B.; Goldstein, L.D.; Brown, R.H.; Black, C.C. Biochemical components of the photosynthetic CO2 compensation point of higher plants (1975), Biochem. Biophys. Res. Commun., 66, 1439-1446.
Organisms: Megathyrsus maximus, Panicum milioides
Substrates and products: D-glycerate 2-phosphate + H2O -> D-glycerate + phosphate [Panicum milioides, Megathyrsus maximus]
Source tissue: leaf [Panicum milioides, Megathyrsus maximus]

Pestka, J.J.; Delwiche, E.A. 2-Phosphoglycerate phosphatase and serine biosynthesis in Veillonella alcalescens (1981), Can. J. Microbiol., 27, 808-814.
Organisms: Veillonella parvula
Substrates and products: 2,3-diphosphoglycerate + H2O -> ? (82.2% of the activity with 2-phosphoglycerate); 3-phosphoglycerate + H2O -> glycerate + phosphate (13.1% of the activity with 2-phosphoglycerate); D-glycerate 2-phosphate + H2O -> D-glycerate + phosphate (preferred substrate); fructose 1,6-diphosphate + H2O -> ? (23.3% of the activity with 2-phosphoglycerate); O-phospho-L-serine + H2O -> Ser + phosphate (23.1% of the activity with 2-phosphoglycerate); phosphoenolpyruvate + H2O -> pyruvate + phosphate (38.1% of the activity with 2-phosphoglycerate); phosphoglycolate + H2O -> ? (39.7% of the activity with 2-phosphoglycerate)
Inhibitors (-): D,L-glyceric acid; EDTA; Hydroxypyruvate; L-serine; Mg2+; Mn2+
KM: 10 mM for D-Glycerate 2-phosphate
Specific activity: 0.037 µmol/min/mg
Molecular weight: 50000 Da (gel filtration)
pH optimum: 5.5
Purification: partial

Fallon, H.J.; Byrne, W.L. 2-Phosphoglyceric acid phosphatase: identification and properties of the beef-liver enzyme (1965), Biochim. Biophys. Acta, 105, 43-53.
Organisms: Bos taurus
Substrates and products: 3-phosphoglycerate + H2O -> glycerate + phosphate; D-glycerate 2-phosphate + H2O -> D-glycerate + phosphate (preferred substrate); Glucose 6-phosphate + H2O -> Glucose + phosphate (14.5% of the activity with 3-phosphoglycerate); O-phospho-L-serine + H2O -> Ser + phosphate (12% of the activity with 3-phosphoglycerate); phosphoenolpyruvate + H2O -> pyruvate + phosphate
Inhibitors (-): 3-glycerophosphate (i.e. beta-glycerophosphate); D,L-glyceric acid; L-2-glycerophosphate (i.e. L-alpha-glycerophosphate); phosphoserine
KM: 2.4 mM for D-Glycerate 2-phosphate
Specific activity: 0.0018 µmol/min/mg
Source tissue: liver
Purification: partial, contamination with other phosphatases